# FMN-dependent alpha-hydroxy acid dehydrogenase (Amir_4034, UniProt C6WFW1)

Organism: not recorded
Cofactors: Flavin Mononucleotide

## Reactions catalysed
L-4-Hydroxymandelate + Acceptor <=> 4-Hydroxybenzoylformate + Hydrogen peroxide